EGLN2, egl-9 family hypoxia-inducible factor 2 (Homo sapiens)

Lipid-related gene in the LIPID MAPS Proteome Database (LMP001120). Gene ID 112398. UniProt Q96KS0.

Synonyms: EIT6; HIF-PH1; HIFPH1; HPH-1; HPH-3; PHD1
Alternate names: egl nine homolog 2; estrogen-induced tag 6; HIF-prolyl hydroxylase 1; hypoxia-inducible factor prolyl hydroxylase 1; prolyl hydroxylase domain-containing protein 1
Map Location: 19q13.2
EC Number: 1.14.11.29
Summary: The hypoxia inducible factor (HIF) is a transcriptional complex that is involved in oxygen homeostasis. At normal oxygen levels, the alpha subunit of HIF is targeted for degration by prolyl hydroxylation. This gene encodes an enzyme responsible for this post-translational modification. Alternative splicing results in multiple transcript variants. Read-through transcription also exists between this gene and the upstream RAB4B (RAB4B, member RAS oncogene family) gene. [provided by RefSeq, Feb 2011]
Catalytic Activity: Hypoxia-inducible factor-L-proline + 2- oxoglutarate + O(2) = hypoxia-inducible factor-trans-4-hydroxy-L- proline + succinate + CO(2).
Cofactor: Name=Fe(2+); Xref=ChEBI
Cofactor: Name=L-ascorbate; Xref=ChEBI
Function: Cellular oxygen sensor that catalyzes, under normoxic conditions, the post-translational formation of 4-hydroxyproline in hypoxia-inducible factor (HIF) alpha proteins. Hydroxylates a specific proline found in each of the oxygen-dependent degradation (ODD) domains (N-terminal, NODD, and C-terminal, CODD) of HIF1A. Also hydroxylates HIF2A. Has a preference for the CODD site for both HIF1A and HIF2A. Hydroxylated HIFs are then targeted for proteasomal degradation via the von Hippel-Lindau ubiquitination complex. Under hypoxic conditions, the hydroxylation reaction is attenuated allowing HIFs to escape degradation resulting in their translocation to the nucleus, heterodimerization with HIF1B, and increased expression of hypoxy-inducible genes. EGLN2 is involved in regulating hypoxia tolerance and apoptosis in cardiac and skeletal muscle. Also regulates susceptibility to normoxic oxidative neuronal death. Links oxygen sensing to cell cycle and primary cilia formation by hydroxylating the critical centrosome component CEP192 which promotes its ubiquitination and subsequent proteasomal degradation. Hydroxylates IKBKB, mediating NF-kappaB activation in hypoxic conditions. Target proteins are preferencially recognized via a LXXLAP motif. {ECO
Induction: By estrogen. Isoform p43 is induced by hypoxia leading to protein stability. Isoform p40 repressed by hypoxia. Both isoforms are induced by proteasomal inhibitor MG132 (at protein level). {ECO
Similarity: Contains 1 Fe2OG dioxygenase domain.
Subcellular Location: Nucleus {ECO
Subunit: Interacts (preferably isoform p40) with SIAH2; the interaction targets both SIAH2 isoforms for proteasomal degradation in vitro. Interacts with LIMD1, WTIP and AJUBA.
Tissue Specificity: Expressed in adult and fetal heart, brain, liver, lung, skeletal muscle, and kidney. Also expressed in testis and placenta. Highest levels in adult brain, placenta, lung, kidney, and testis. Expressed in hormone responsive tissues, including normal and cancerous mammary, ovarian and prostate epithelium.
KEGG pathways: HIF-1 signaling pathway; Pathways in cancer; Renal cell carcinoma
Reactome pathways: Oxygen-dependent proline hydroxylation of Hypoxia-inducible Factor Alpha
GO function: ferrous iron binding (NAS); L-ascorbic acid binding (IEA); oxidoreductase activity, acting on paired donors, with incorporation or reduction of molecular oxygen, 2-oxoglutarate as one donor, and incorporation of one atom each of oxygen into both donors (IDA); oxygen sensor activity (IDA); peptidyl-proline 4-dioxygenase activity (IDA)
GO process: cell redox homeostasis (IDA); cellular response to hypoxia (TAS); intracellular estrogen receptor signaling pathway (NAS); peptidyl-proline hydroxylation to 4-hydroxy-L-proline (IDA); positive regulation of protein catabolic process (IDA); regulation of cell growth (NAS); regulation of neuron apoptotic process (IMP); regulation of transcription from RNA polymerase II promoter in response to hypoxia (TAS); response to hypoxia (IDA)
GO component: cytosol (IEA); nucleoplasm (TAS); nucleus (IDA)
Domains: Oxoglutarate/iron-dependent dioxygenase; Prolyl 4-hydroxylase, alpha subunit